Curated chemical-gene interactions, Comparative Toxicogenomics Database (part 4 of 4)
Organism: Rattus norvegicus

- [GW 1929 co-treated with Mercaptopurine] inhibits the reaction [the compound affects negative regulation of mitotic cell cycle], in PC12 Cells (PMID 27435855)
- GW 1929 inhibits the reaction [the compound affects negative regulation of mitotic cell cycle], in PC12 Cells (PMID 27435855)
- Lithium Chloride affects the reaction [[gastrodin co-treated with rhyncophylline] inhibits the reaction [the compound results in increased negative regulation of mitotic cell cycle]], in PC12 Cells (PMID 33645131)
- Mercaptopurine inhibits the reaction [the compound affects negative regulation of mitotic cell cycle], in PC12 Cells (PMID 27435855)
- the compound results in increased negative regulation of neuronal action potential, in Dopaminergic Neurons, Cell Line (PMID 28801915)
- the compound results in increased negative regulation of oxidative phosphorylation, in PC12 Cells (PMID 29209088)
- Curcumin inhibits the reaction [the compound results in increased negative regulation of oxidative phosphorylation], in PC12 Cells (PMID 29209088)
- cyclocurcumin inhibits the reaction [the compound results in increased negative regulation of oxidative phosphorylation], in PC12 Cells (PMID 29209088)
- the compound results in increased negative regulation of superoxide dismutase activity, in Neuroglia, Cell Line, Tumor (PMID 31376345)
- KANK2 protein inhibits the reaction [the compound results in increased negative regulation of superoxide dismutase activity], in Neuroglia, Cell Line, Tumor (PMID 31376345)
- the compound results in increased neuron death, in Substantia Nigra (PMID 18037221)
- the compound results in increased neuron death, in Cerebral Cortex, Neurons, Cells, Cultured (PMID 25461191)
- the compound results in increased neuron death, in Mesencephalon, Neurons, Cells, Cultured (PMID 22192054)
- GDNF protein affects the reaction [harpagoside inhibits the reaction [the compound results in increased neuron death]], in Mesencephalon, Neurons, Cells, Cultured (PMID 22192054)
- harpagoside inhibits the reaction [the compound results in increased neuron death], in Mesencephalon, Neurons, Cells, Cultured (PMID 22192054)
- Oligopeptides inhibits the reaction [the compound results in decreased neuron projection], in PC12 Cells (PMID 25868679)
- the compound results in decreased neuron projection arborization, in Embryo, Mammalian, Mesencephalon, Dopaminergic Neurons, Cells, Cultured (PMID 26687234)
- PNOC protein promotes the reaction [the compound results in decreased neuron projection arborization], in Embryo, Mammalian, Mesencephalon, Dopaminergic Neurons, Cells, Cultured (PMID 26687234)
- the compound results in decreased neuron projection extension, in Dopaminergic Neurons, Cell Line (PMID 28801915)
- the compound results in decreased neuron projection extension, in Embryo, Mammalian, Mesencephalon, Dopaminergic Neurons, Cells, Cultured (PMID 26687234)
- PNOC protein promotes the reaction [the compound results in decreased neuron projection extension], in Embryo, Mammalian, Mesencephalon, Dopaminergic Neurons, Cells, Cultured (PMID 26687234)
- the compound results in increased peptidase activator activity involved in apoptotic process, in Mesencephalon, Dopaminergic Neurons, Cells, Cultured (PMID 31022188)
- the compound results in decreased positive regulation of aconitate hydratase activity, in Cerebellum, Neurons, Cells, Cultured (PMID 12523938)
- tetrakis(4-benzoic acid)porphyriniron(III) inhibits the reaction [the compound results in decreased positive regulation of aconitate hydratase activity], in Cerebellum, Neurons, Cells, Cultured (PMID 12523938)
- the compound affects positive regulation of apoptotic process, in PC12 Cells (PMID 23911879)
- the compound results in increased positive regulation of apoptotic process, in PC12 Cells (PMID 26048653, 26648565, 26677001)
- the compound results in increased positive regulation of apoptotic process, in Cerebellum, Neurons, Cells, Cultured (PMID 12523938)
- the compound results in increased positive regulation of apoptotic process, in Neuroglia, Cell Line (PMID 27137951)
- the compound results in increased positive regulation of apoptotic process, in Neuroglia, Cell Line, Tumor (PMID 31376345)
- 2,3,5,4'-tetrahydroxystilbene 2-O-glucopyranoside inhibits the reaction [the compound affects positive regulation of apoptotic process], in PC12 Cells (PMID 23911879)
- Ecdysterone inhibits the reaction [the compound results in increased positive regulation of apoptotic process], in PC12 Cells (PMID 26048653)
- GPX1 protein inhibits the reaction [the compound results in increased positive regulation of apoptotic process], in Cerebellum, Neurons, Cells, Cultured (PMID 12523938)
- INS protein inhibits the reaction [the compound results in increased positive regulation of apoptotic process], in Neuroglia, Cell Line (PMID 27137951)
- KANK2 protein inhibits the reaction [the compound results in increased positive regulation of apoptotic process], in Neuroglia, Cell Line, Tumor (PMID 31376345)
- MIR181C mRNA inhibits the reaction [the compound results in increased positive regulation of apoptotic process], in PC12 Cells (PMID 28770951)
- NFE2L2 affects the reaction [Ecdysterone inhibits the reaction [the compound results in increased positive regulation of apoptotic process]], in PC12 Cells (PMID 26048653)
- N,N'-bis(2-hydroxybenzyl)ethylenediamine-N,N'-diacetic acid inhibits the reaction [the compound results in increased positive regulation of apoptotic process], in Cerebellum, Neurons, Cells, Cultured (PMID 12523938)
- RTN4 protein promotes the reaction [the compound results in increased positive regulation of apoptotic process], in PC12 Cells (PMID 26648565)
- Sirolimus inhibits the reaction [the compound results in increased positive regulation of apoptotic process], in PC12 Cells (PMID 26648565)
- tetrakis(4-benzoic acid)porphyriniron(III) inhibits the reaction [the compound results in increased positive regulation of apoptotic process], in Cerebellum, Neurons, Cells, Cultured (PMID 12523938)
- the compound results in increased positive regulation of calcium ion import across plasma membrane, in Neuroglia, Cell Line (PMID 27137951)
- INS protein inhibits the reaction [the compound results in increased positive regulation of calcium ion import across plasma membrane], in Neuroglia, Cell Line (PMID 27137951)
- the compound results in increased positive regulation of cell death, in Dopaminergic Neurons, Cell Line (PMID 28801915)
- the compound results in decreased positive regulation of cell population proliferation, in PC12 Cells (PMID 26648565)
- RTN4 protein promotes the reaction [the compound results in decreased positive regulation of cell population proliferation], in PC12 Cells (PMID 26648565)
- Sirolimus inhibits the reaction [the compound results in decreased positive regulation of cell population proliferation], in PC12 Cells (PMID 26648565)
- the compound results in increased positive regulation of cytolysis, in Neuroglia, Cell Line, Tumor (PMID 31376345)
- KANK2 protein inhibits the reaction [the compound results in increased positive regulation of cytolysis], in Neuroglia, Cell Line, Tumor (PMID 31376345)
- the compound results in increased positive regulation of hydrogen peroxide biosynthetic process, in Cerebellum, Neurons, Cells, Cultured (PMID 12523938)
- Deferoxamine inhibits the reaction [the compound results in increased positive regulation of hydrogen peroxide biosynthetic process], in Cerebellum, Neurons, Cells, Cultured (PMID 12523938)
- GPX1 protein inhibits the reaction [the compound results in increased positive regulation of hydrogen peroxide biosynthetic process], in Cerebellum, Neurons, Cells, Cultured (PMID 12523938)
- N,N'-bis(2-hydroxybenzyl)ethylenediamine-N,N'-diacetic acid inhibits the reaction [the compound results in increased positive regulation of hydrogen peroxide biosynthetic process], in Cerebellum, Neurons, Cells, Cultured (PMID 12523938)
- tetrakis(4-benzoic acid)porphyriniron(III) inhibits the reaction [the compound results in increased positive regulation of hydrogen peroxide biosynthetic process], in Cerebellum, Neurons, Cells, Cultured (PMID 12523938)
- the compound results in increased positive regulation of inflammatory response, in Neuroglia, Cell Line, Tumor (PMID 31376345)
- KANK2 protein inhibits the reaction [the compound results in increased positive regulation of inflammatory response], in Neuroglia, Cell Line, Tumor (PMID 31376345)
- the compound results in increased positive regulation of Lewy body formation, in Mesencephalon, Dopaminergic Neurons, Cells, Cultured (PMID 31022188)
- the compound results in increased positive regulation of microglial cell activation, in Substantia Nigra (PMID 31351185)
- IL17A protein promotes the reaction [the compound results in increased positive regulation of microglial cell activation], in Substantia Nigra (PMID 31351185)
- the compound results in decreased positive regulation of mitochondrial electron transport, NADH to ubiquinone, in Cerebellum, Neurons, Cells, Cultured (PMID 12523938)
- tetrakis(4-benzoic acid)porphyriniron(III) inhibits the reaction [the compound results in decreased positive regulation of mitochondrial electron transport, NADH to ubiquinone], in Cerebellum, Neurons, Cells, Cultured (PMID 12523938)
- the compound results in decreased positive regulation of mitochondrial membrane potential, in Dopaminergic Neurons, Cell Line (PMID 28801915)
- the compound results in increased positive regulation of necrotic cell death, in Mesencephalon, Dopaminergic Neurons, Cells, Cultured (PMID 31022188)
- 1-(4-dimethylaminomethylphenyl)-8,9-dihydro-7H-2,7,9a-benzo(cd)azulen-6-one inhibits the reaction [the compound results in increased positive regulation of neuron death], in Mesencephalon, Dopaminergic Neurons, Cells, Cultured (PMID 31022188)
- the compound results in increased positive regulation of neuron death, in Substantia Nigra, Dopaminergic Neurons (PMID 25799580)
- the compound results in increased positive regulation of neuron death, in Corpus Striatum, Dopaminergic Neurons, Nerve Fibers (PMID 25799580)
- the compound results in increased positive regulation of neuron death, in Mesencephalon, Dopaminergic Neurons, Cells, Cultured (PMID 31022188)
- the compound results in increased positive regulation of neuron death, in Mesencephalon, Dopaminergic Neurons (PMID 14521988)
- the compound results in increased positive regulation of neuron death, in Tegmentum Mesencephali, Dopaminergic Neurons, Cells, Cultured (PMID 12562524)
- the compound results in increased positive regulation of neuron death, in Corpus Striatum, Dopaminergic Neurons (PMID 31351185)
- [the compound results in increased positive regulation of neuron death] which results in decreased abundance of Dopamine, in Corpus Striatum, Dopaminergic Neurons (PMID 31351185)
- IL17A protein promotes the reaction [the compound results in increased positive regulation of neuron death], in Corpus Striatum, Dopaminergic Neurons (PMID 31351185)
- IL17A protein promotes the reaction [[the compound results in increased positive regulation of neuron death] which results in decreased abundance of Dopamine], in Corpus Striatum, Dopaminergic Neurons (PMID 31351185)
- the compound results in increased positive regulation of NF-kappaB transcription factor activity, in PC12 Cells, Neurons (PMID 31430510)
- oridonin inhibits the reaction [the compound results in increased positive regulation of NF-kappaB transcription factor activity], in PC12 Cells, Neurons (PMID 31430510)
- the compound results in increased positive regulation of oxidative stress-induced cell death, in PC12 Cells (PMID 26048653)
- Ecdysterone inhibits the reaction [the compound results in increased positive regulation of oxidative stress-induced cell death], in PC12 Cells (PMID 26048653)
- NFE2L2 affects the reaction [Ecdysterone inhibits the reaction [the compound results in increased positive regulation of oxidative stress-induced cell death]], in PC12 Cells (PMID 26048653)
- the compound results in increased positive regulation of reactive oxygen species biosynthetic process, in PC12 Cells (PMID 26677001, 28770951, 29209088)
- the compound results in increased positive regulation of reactive oxygen species biosynthetic process, in Neuroglia, Cell Line (PMID 27137951)
- the compound results in increased positive regulation of reactive oxygen species biosynthetic process, in Neuroglia, Cell Line, Tumor (PMID 31376345)
- the compound results in increased positive regulation of reactive oxygen species biosynthetic process, in Mesencephalon, Dopaminergic Neurons, Cells, Cultured (PMID 31022188)
- Curcumin inhibits the reaction [the compound results in increased positive regulation of reactive oxygen species biosynthetic process], in PC12 Cells (PMID 29209088)
- cyclocurcumin inhibits the reaction [the compound results in increased positive regulation of reactive oxygen species biosynthetic process], in PC12 Cells (PMID 29209088)
- INS protein inhibits the reaction [the compound results in increased positive regulation of reactive oxygen species biosynthetic process], in Neuroglia, Cell Line (PMID 27137951)
- KANK2 protein inhibits the reaction [the compound results in increased positive regulation of reactive oxygen species biosynthetic process], in Neuroglia, Cell Line, Tumor (PMID 31376345)
- MIR181C mRNA inhibits the reaction [the compound results in increased positive regulation of reactive oxygen species biosynthetic process], in PC12 Cells (PMID 28770951)
- the compound results in increased positive regulation of superoxide anion generation, in Cerebellum, Neurons, Cells, Cultured (PMID 12523938)
- SOD2 protein inhibits the reaction [the compound results in increased positive regulation of superoxide anion generation], in Cerebellum, Neurons, Cells, Cultured (PMID 12523938)
- tetrakis(4-benzoic acid)porphyriniron(III) inhibits the reaction [the compound results in increased positive regulation of superoxide anion generation], in Cerebellum, Neurons, Cells, Cultured (PMID 12523938)
- the compound results in increased prostaglandin biosynthetic process, in PC12 Cells, Neurons (PMID 31430510)
- [the compound results in increased prostaglandin biosynthetic process] which results in increased abundance of Dinoprostone, in PC12 Cells, Neurons (PMID 31430510)
- oridonin inhibits the reaction [[the compound results in increased prostaglandin biosynthetic process] which results in increased abundance of Dinoprostone], in PC12 Cells, Neurons (PMID 31430510)
- [the compound co-treated with puerarin] affects protein import into nucleus, in PC12 Cells (PMID 32763437)
- [[the compound co-treated with puerarin] affects protein import into nucleus] which results in increased import of NFE2L2 protein, in PC12 Cells (PMID 32763437)
- the compound results in decreased P-type sodium:potassium-exchanging transporter activity, in PC12 Cells, Neurons (PMID 31430510)
- oridonin inhibits the reaction [the compound results in decreased P-type sodium:potassium-exchanging transporter activity], in PC12 Cells, Neurons (PMID 31430510)
- the compound results in increased reactive oxygen species biosynthetic process, in PC12 Cells (PMID 27435855, 29631008)
- the compound results in increased reactive oxygen species biosynthetic process, in PC12 Cells, Neurons (PMID 31430510)
- GW 1929 inhibits the reaction [the compound results in increased reactive oxygen species biosynthetic process], in PC12 Cells (PMID 27435855)
- [Mercaptopurine co-treated with GW 1929] inhibits the reaction [the compound results in increased reactive oxygen species biosynthetic process], in PC12 Cells (PMID 27435855)
- Mercaptopurine inhibits the reaction [the compound results in increased reactive oxygen species biosynthetic process], in PC12 Cells (PMID 27435855)
- oridonin inhibits the reaction [the compound results in increased reactive oxygen species biosynthetic process], in PC12 Cells, Neurons (PMID 31430510)
- the compound affects reactive oxygen species metabolic process, in PC12 Cells, Intracellular Space (PMID 32763437, 33359019)
- the compound affects reactive oxygen species metabolic process, in PC12 Cells (PMID 33204711)
- [the compound affects reactive oxygen species metabolic process] which results in increased abundance of Reactive Oxygen Species, in PC12 Cells, Intracellular Space (PMID 32763437, 33359019)
- [the compound affects reactive oxygen species metabolic process] which results in increased abundance of Reactive Oxygen Species, in PC12 Cells (PMID 33204711)
- the compound results in increased reactive oxygen species metabolic process, in PC12 Cells (PMID 23272707, 24358303)
- astaxanthine inhibits the reaction [the compound results in increased reactive oxygen species metabolic process], in PC12 Cells (PMID 23272707)
- diphenyleneiodonium inhibits the reaction [the compound results in increased reactive oxygen species metabolic process], in PC12 Cells (PMID 23272707)
- FYN protein affects the reaction [puerarin inhibits the reaction [[the compound affects reactive oxygen species metabolic process] which results in increased abundance of Reactive Oxygen Species]], in PC12 Cells, Intracellular Space (PMID 32763437)
- HOMER1 mutant form inhibits the reaction [ML 9 inhibits the reaction [the compound results in increased reactive oxygen species metabolic process]], in PC12 Cells (PMID 24358303)
- HOMER1 mutant form inhibits the reaction [MRS 1845 inhibits the reaction [the compound results in increased reactive oxygen species metabolic process]], in PC12 Cells (PMID 24358303)
- Lithium Chloride inhibits the reaction [puerarin inhibits the reaction [[the compound affects reactive oxygen species metabolic process] which results in increased abundance of Reactive Oxygen Species]], in PC12 Cells, Intracellular Space (PMID 32763437)
- MIR141 mRNA promotes the reaction [[the compound affects reactive oxygen species metabolic process] which results in increased abundance of Reactive Oxygen Species], in PC12 Cells (PMID 33204711)
- ML 9 inhibits the reaction [the compound results in increased reactive oxygen species metabolic process], in PC12 Cells (PMID 24358303)
- MRS 1845 inhibits the reaction [the compound results in increased reactive oxygen species metabolic process], in PC12 Cells (PMID 24358303)
- NADP inhibits the reaction [TIGAR protein affects the reaction [[the compound affects reactive oxygen species metabolic process] which results in increased abundance of Reactive Oxygen Species]], in PC12 Cells (PMID 33359019)
- NFE2L2 protein affects the reaction [puerarin inhibits the reaction [[the compound affects reactive oxygen species metabolic process] which results in increased abundance of Reactive Oxygen Species]], in PC12 Cells, Intracellular Space (PMID 32763437)
- puerarin inhibits the reaction [[the compound affects reactive oxygen species metabolic process] which results in increased abundance of Reactive Oxygen Species], in PC12 Cells, Intracellular Space (PMID 32763437)
- SIRT1 protein inhibits the reaction [[the compound affects reactive oxygen species metabolic process] which results in increased abundance of Reactive Oxygen Species], in PC12 Cells (PMID 33204711)
- STIM1 mutant form inhibits the reaction [the compound results in increased reactive oxygen species metabolic process], in PC12 Cells (PMID 24358303)
- TIGAR protein affects the reaction [[the compound affects reactive oxygen species metabolic process] which results in increased abundance of Reactive Oxygen Species], in PC12 Cells (PMID 33359019)
- TIGAR protein inhibits the reaction [[the compound affects reactive oxygen species metabolic process] which results in increased abundance of Reactive Oxygen Species], in PC12 Cells, Intracellular Space (PMID 33359019)
- the compound affects regulation of cytosolic calcium ion concentration, in Mesencephalon, Neurons, Cells, Cultured (PMID 24269647)
- the compound affects regulation of mitochondrial membrane potential, in PC12 Cells (PMID 16310184, 19135049, 24358303)
- the compound affects regulation of mitochondrial membrane potential, in Embryo, Mammalian, Mesencephalon, Neurons, Cells, Cultured (PMID 27097841)
- the compound affects regulation of mitochondrial membrane potential, in Embryo, Mammalian, Mesencephalon, Astrocytes, Cells, Cultured (PMID 27097841)
- the compound affects regulation of mitochondrial membrane potential, in PC12 Cells, Mitochondria (PMID 33737050)
- the compound results in decreased regulation of mitochondrial membrane potential, in PC12 Cells (PMID 14649725, 18602972, 21081844)
- the compound results in decreased regulation of mitochondrial membrane potential, in Brain, Mitochondria (PMID 15985439)
- Amlodipine inhibits the reaction [the compound affects regulation of mitochondrial membrane potential], in PC12 Cells (PMID 19135049)
- benserazide, levodopa drug combination inhibits the reaction [the compound affects regulation of mitochondrial membrane potential], in PC12 Cells (PMID 27053303)
- Caffeine inhibits the reaction [the compound results in decreased regulation of mitochondrial membrane potential], in PC12 Cells (PMID 21081844)
- Caffeine promotes the reaction [the compound results in decreased regulation of mitochondrial membrane potential], in PC12 Cells (PMID 21081844)
- cobaltiprotoporphyrin inhibits the reaction [the compound affects regulation of mitochondrial membrane potential], in Embryo, Mammalian, Mesencephalon, Neurons, Cells, Cultured (PMID 27097841)
- cobaltiprotoporphyrin inhibits the reaction [the compound affects regulation of mitochondrial membrane potential], in Embryo, Mammalian, Mesencephalon, Astrocytes, Cells, Cultured (PMID 27097841)
- cobaltiprotoporphyrin promotes the reaction [the compound affects regulation of mitochondrial membrane potential], in Embryo, Mammalian, Mesencephalon, Neurons, Cells, Cultured (PMID 27097841)
- Cyclosporine inhibits the reaction [the compound results in decreased regulation of mitochondrial membrane potential], in Brain, Mitochondria (PMID 15985439)
- Glyburide inhibits the reaction [the compound affects regulation of mitochondrial membrane potential], in PC12 Cells (PMID 16310184)
- Guanosine inhibits the reaction [the compound affects regulation of mitochondrial membrane potential], in PC12 Cells (PMID 25174304)
- MIR141 mRNA affects the reaction [the compound affects regulation of mitochondrial membrane potential], in PC12 Cells (PMID 33204711)
- Misoprostol inhibits the reaction [the compound results in decreased regulation of mitochondrial membrane potential], in PC12 Cells (PMID 18602972)
- ML 9 inhibits the reaction [the compound affects regulation of mitochondrial membrane potential], in PC12 Cells (PMID 24358303)
- MRS 1845 inhibits the reaction [the compound affects regulation of mitochondrial membrane potential], in PC12 Cells (PMID 24358303)
- Nicotine promotes the reaction [the compound results in decreased regulation of mitochondrial membrane potential], in Brain, Mitochondria (PMID 15985439)
- peoniflorin inhibits the reaction [the compound affects regulation of mitochondrial membrane potential], in PC12 Cells (PMID 27053303)
- Phenelzine inhibits the reaction [the compound results in decreased regulation of mitochondrial membrane potential], in PC12 Cells (PMID 14649725)
- Resveratrol affects the reaction [MIR141 mRNA affects the reaction [the compound affects regulation of mitochondrial membrane potential]], in PC12 Cells (PMID 33204711)
- Selegiline inhibits the reaction [the compound results in decreased regulation of mitochondrial membrane potential], in PC12 Cells (PMID 14649725)
- SIRT1 protein inhibits the reaction [the compound affects regulation of mitochondrial membrane potential], in PC12 Cells (PMID 33204711)
- STIM1 mutant form inhibits the reaction [the compound affects regulation of mitochondrial membrane potential], in PC12 Cells (PMID 24358303)
- Tranylcypromine inhibits the reaction [the compound affects regulation of mitochondrial membrane potential], in PC12 Cells (PMID 19135049)
- zinc protoporphyrin affects the reaction [cobaltiprotoporphyrin promotes the reaction [the compound affects regulation of mitochondrial membrane potential]], in Embryo, Mammalian, Mesencephalon, Neurons, Cells, Cultured (PMID 27097841)
- zinc protoporphyrin inhibits the reaction [cobaltiprotoporphyrin inhibits the reaction [the compound affects regulation of mitochondrial membrane potential]], in Embryo, Mammalian, Mesencephalon, Neurons, Cells, Cultured (PMID 27097841)
- zinc protoporphyrin inhibits the reaction [cobaltiprotoporphyrin inhibits the reaction [the compound affects regulation of mitochondrial membrane potential]], in Embryo, Mammalian, Mesencephalon, Astrocytes, Cells, Cultured (PMID 27097841)
- zinc protoporphyrin promotes the reaction [the compound affects regulation of mitochondrial membrane potential], in Embryo, Mammalian, Mesencephalon, Astrocytes, Cells, Cultured (PMID 27097841)
- zinc protoporphyrin promotes the reaction [the compound affects regulation of mitochondrial membrane potential], in Embryo, Mammalian, Mesencephalon, Neurons, Cells, Cultured (PMID 27097841)
- the compound results in increased release of cytochrome c from mitochondria, in PC12 Cells (PMID 24875324)
- Plant Preparations inhibits the reaction [the compound results in increased release of cytochrome c from mitochondria], in PC12 Cells (PMID 24875324)
- Polysaccharides inhibits the reaction [the compound results in increased release of cytochrome c from mitochondria], in PC12 Cells (PMID 24875324)
- the compound results in increased response to oxidative stress, in PC12 Cells (PMID 14649725, 18602972, 19135049)
- Amitriptyline inhibits the reaction [the compound results in increased response to oxidative stress], in PC12 Cells (PMID 19135049)
- Fluoxetine promotes the reaction [the compound results in increased response to oxidative stress], in PC12 Cells (PMID 19135049)
- Misoprostol inhibits the reaction [the compound results in increased response to oxidative stress], in PC12 Cells (PMID 18602972)
- Phenelzine inhibits the reaction [the compound results in increased response to oxidative stress], in PC12 Cells (PMID 14649725)
- Selegiline inhibits the reaction [the compound results in increased response to oxidative stress], in PC12 Cells (PMID 14649725)
- Tranylcypromine inhibits the reaction [the compound results in increased response to oxidative stress], in PC12 Cells (PMID 19135049)
- the compound results in decreased succinate dehydrogenase (ubiquinone) activity, in Corpus Striatum, Mitochondria (PMID 28442376)
- Copper Sulfate inhibits the reaction [the compound results in decreased succinate dehydrogenase (ubiquinone) activity], in Corpus Striatum, Mitochondria (PMID 28442376)
- the compound results in decreased superoxide dismutase activity, in PC12 Cells (PMID 33737050)

Compound: 1-Methyl-4-phenylpyridinium (MeSH D015655)
